oxybenzone
Danio rerio, Comparative Toxicogenomics Database, MeSH C005290

Oxybenzone results in increased expression of mRNA:
- anp32b, aplp2, bcl7a, bmal1a, ccdc12, ccr8.1, chst14, cnpy4, cry3b, flot2a, foxp4, fus, gstt1b, gtf2h2, her2, id2b, itgav, kifap3b, macc1, mad1l1, mgst1.1, mhc1zaa, mmp14a, mxra8a, mylka, oga, pcdh1g12, plekhh1, ppp4ca, ppwd1, rhot1b, rnf113a, rnf24, ryk, sec22bb, selenow2b, sh3pxd2aa, tuba5, uba2, vps26a (PMID 22721600)

Oxybenzone results in decreased expression of mRNA:
- abcg2a, amd1, ankrd9, apobec2a, ar, bhlhe41, cry1a, cry2, cry5, cry-dash, cyp11c1, cyp19a1b, cyp1a, esr1, fxr1, hsd11b2, hsd17b3, hsd3b1, hsf2, irf4a, nop10, noxa1, nr1d1, per1a, per1b, per3, ppm1bb, slc25a47a, snap25a, synj2bp, tefa, traf1, xiap (PMID 22721600)

Oxybenzone results in increased activity of protein:
- esr2b (PMID 22045033)

Interactions in context:
- oxybenzone inhibits the reaction [[6-fluorotestosterone co-treated with Norgestrel] binds to and results in increased activity of AR protein] (PMID 33049310)
- oxybenzone binds to and results in increased activity of ESR1 protein (PMID 33049310)
- oxybenzone binds to and results in increased activity of ESR2A protein (PMID 33049310)
- oxybenzone binds to and results in increased activity of ESR2B protein (PMID 33049310)
- oxybenzone binds to and results in increased activity of THRAA protein (PMID 33049310)
